SynGO synapse annotation of Camk1
Organism: Rattus norvegicus
Type: Gene Ontology causal activity model
Rationale: The paper characterizes a postsynaptic signal transduction pathway, where a CaMKK activates CaMKIalpha, which then binds to and phosphorylates βPIX. The signal transduction pathway likely operates during synaptogenesis. Figure 2D shows that CaMKIalpha phosphorylates Ser516 in βPIX. Figure 5A shows that the overexpression of a dominant-negative CaMKIalpha or of a phosphorylation-deficient βPIX reduce the spine-density. Figure 5D demonstrates an effect of the siRNA-mediated knock-down of CaMKIalpha on spinogenesis, whereas the knock-down of CaMKIbeta has no effect.. Experimental description: For figure 2: No information whether the cDNA used were from human of rat (also in supplemental file) For Figure 5: 'Medium-density (3.2 × 104 cells per square centimeter) hippocampal neurons were isolated from P0-2 Sprague Dawley rat as described (Wayman et al., 2006).'
Gene products: Camk1

Annotated activities:
1. activity of Camk1 [RNAi, cell fractionation, cell-based assay, cell-free assay, immunodetection assay, over expression analysis, qualitative western immunoblotting: PMID 18184567]
   part of: regulation of synapse organization (occurs in hippocampal formation) [PMID 18184567]